LEP mutation
KEGG variant 3952v1, Homo sapiens
Type: Loss of function
Gene: LEP  leptin precursor

[Variations]
- mutations; OmimVar: 164160

[Networks]
- Hormone/cytokine signaling (nt06325)
- JAK-STAT signaling (nt06518)

[Diseases]
- Leptin deficiency (H02059)

[References]
- Ozata M et al. Human leptin deficiency caused by a missense mutation: multiple endocrine defects, decreased sympathetic tone, and immune system dysfunction indicate new  targets for leptin action, greater central than peripheral resistance to the  effects of leptin, and spontaneous correction of leptin-mediated defects. J Clin Endocrinol Metab 84:3686-95 (1999) doi:10.1210/jcem.84.10.5999
